# TRIM31 (tripartite motif containing 31)

Organism: Homo sapiens
Source: CollecTRI
Content: signed transcription factor to target gene interactions collected from curated and text-mined resources

Activated targets (1):
- JUN (Jun proto-oncogene, AP-1 transcription factor subunit): GOA; PMID 23077300
